Organism: Aspergillus nidulans (strain FGSC A4 / ATCC 38163 / CBS 112.46 / NRRL 194 / M139) (Emericella nidulans)

Sub-pathway: (R)-mevalonate from acetyl-CoA
Step 3 of 3: 3-hydroxy-3-methylglutaryl coenzyme A reductase AN1593, gene AN1593, UniProt C8VN86, EC 1.1.1.34
  (R)-mevalonate + 2 NADP(+) + CoA = (3S)-3-hydroxy-3-methylglutaryl-CoA + 2 NADPH + 2 H(+) [RHEA:15989]
  Location: Membrane; Single-pass membrane protein
  Function: 3-hydroxy-3-methylglutaryl coenzyme A reductase; part of the gene cluster that mediates the biosynthesis of the diterpene ent-pimara-8(14),15-diene (PD) (PubMed:22506079, PubMed:27098256). Within the cluster, the HMG-CoA reductase AN1593 functions in the mevalonate pathway, which produces isoprenoid precursors (PubMed:22506079, PubMed:27098256). The geranylgeranyl pyrophosphate (GGPP) synthase AN1592 is needed in the formation of GGPP, the precursor for diterpenes (PubMed:22506079, PubMed:27098256). Lastly, the pimaradiene synthase pbcA performs the 2 cyclization steps that convert GGPP to ent-pimara-8(14),15-diene (PubMed:22506079, PubMed:27098256). The putative roles of the remaining cluster enzymes in ent-pimara-8(14),15-diene biosynthesis is unclear (Probable). The cytochrome P450 monooxygenase AN1598, the glutathione S-transferase AN1595, the oxidoreductases AN1596 and AN1597 probably function as decorative enzymes (Probable). It is possible that in biological conditions the compound is oxidized to ent-pimara-8(14),15-dien-19-oic acid, which is a bioactive diterpene compound predominant in many plant extracts (Probable).
  Evidence for the pathway: by sequence model

Pathway: (R)-mevalonate biosynthesis (metabolic intermediate biosynthesis) in Aspergillus nidulans (strain FGSC A4 / ATCC 38163 / CBS 112.46 / NRRL 194 / M139) (Emericella nidulans).
